A compound

Properties:
Formula: C30H27O12
Exact mass: 579.1503
Mol weight: 579.53

Reactions:
Pelargonidin 3-O-glucoside + p-Coumaroyl-CoA <=> this compound + CoA (R07927, EC 2.3.1.215)

Pathways:
Anthocyanin biosynthesis (map00942)

Classification:
Lipids > PK  Polyketides > PK12 Flavonoids > PK1201 Anthocyanidins
Phytochemical compounds > Flavonoids > Flavonoids > Anthocyanidins and anthocyanins
Glycosides > O-glycosides > Anthocyanin glycosides > Glycosylated pelargonidin

Name of this compound: Pelargonidin 3-(6-p-coumaroyl)glucoside
KEGG compound C16368

Cross-references:
PubChem: 47205676
LIPIDMAPS: LMPK12010031
KNApSAcK: C00006756
NIKKAJI: J2.802.459B
